RHEA:23968: coniferyl-aldehyde dehydrogenase

Enzyme classification: EC 1.2.1.68, coniferyl-aldehyde dehydrogenase
Equation: (E)-coniferaldehyde + NAD(+) + H2O = (E)-ferulate + NADH + 2 H(+)
Left side:
- (E)-coniferaldehyde [coniferyl aldehyde]: CHEBI:16547; formula C10H10O3, charge 0; SMILES COc1cc(/C=C/C=O)ccc1O
- NAD(+) [NAD(1−)]: CHEBI:57540; formula C21H26N7O14P2, charge -1; SMILES NC(=O)c1ccc[n+]([C@@H]2O[C@H](COP(=O)([O-])OP(=O)([O-])OC[C@H]3O[C@@H](n4cnc5c(N)ncnc54)[C@H](O)[C@@H]3O)[C@@H](O)[C@H]2O)c1
- H2O [water]: CHEBI:15377; formula H2O, charge 0; SMILES O
Right side:
- (E)-ferulate [trans-ferulate]: CHEBI:29749; formula C10H9O4, charge -1; SMILES COc1cc(/C=C/C(=O)[O-])ccc1O
- NADH [NADH(2−)]: CHEBI:57945; formula C21H27N7O14P2, charge -2; SMILES NC(=O)C1=CN([C@@H]2O[C@H](COP(=O)([O-])OP(=O)([O-])OC[C@H]3O[C@@H](n4cnc5c(N)ncnc54)[C@H](O)[C@@H]3O)[C@@H](O)[C@H]2O)C=CC1
- 2 x H(+) [hydron]: CHEBI:15378; formula H, charge 1; SMILES [H+]
Reaction SMILES (left to right): COC1=CC(/C=C/C=O)=CC=C1O.NC(=O)C1=CC=C[N+]([C@@H]2O[C@H](COP(=O)([O-])OP(=O)([O-])OC[C@H]3O[C@@H](N4C=NC5=C4N=CN=C5N)[C@H](O)[C@@H]3O)[C@@H](O)[C@H]2O)=C1.[H]O[H]>>COC1=C(O)C=CC(/C=C/C(=O)[O-])=C1.NC(=O)C1=CN([C@@H]2O[C@H](COP(=O)([O-])OP(=O)([O-])OC[C@H]3O[C@@H](N4C=NC5=C4N=CN=C5N)[C@H](O)[C@@H]3O)[C@@H](O)[C@H]2O)C=CC1.[H+].[H+]
Status: approved, chemically balanced.
Gene Ontology function: GO:0050269 coniferyl-aldehyde dehydrogenase [NAD(P)+] activity
Cross-references: MetaCyc RXN-1241; KEGG R05700
Specific form of: an aldehyde + NAD(+) + H2O = a carboxylate + NADH + 2 H(+) (RHEA:16185)

Enzymes curated in Swiss-Prot (3 proteins, 3 organisms):
- Pseudomonas sp. (strain HR199 / DSM 7063): calB, Coniferyl aldehyde dehydrogenase (O86447; experimental; PMID:9721273)
- Caulobacter vibrioides (strain ATCC 19089 / CIP 103742 / CB 15) (Caulobacter crescentus): calB, Probable coniferyl aldehyde dehydrogenase (Q9A777)
- Pseudomonas aeruginosa (strain ATCC 15692 / DSM 22644 / CIP 104116 / JCM 14847 / LMG 12228 / 1C / PRS 101 / PAO1): calB, Probable coniferyl aldehyde dehydrogenase (Q9I6C8)

Literature: PMID:9721273
